# C1y-C1y:O2a+*-*+O2b:C1x+O2x-C1x+O2x
KEGG reaction class RC03284 (atom-type changes at the reaction centre, the different atoms and the matched atoms)

Substrate-product pairs
3-O-alpha-Mycarosylerythronolide B / dTDP-L-mycarose
Vancomycin / dTDP-L-vancosamine

Reactions
Erythronolide B + dTDP-L-mycarose <=> 3-O-alpha-Mycarosylerythronolide B + dTDP (R05530)
dTDP-L-vancosamine + Desvancosaminyl-vancomycin <=> dTDP + Vancomycin (R10833)

Pathways
Biosynthesis of 12-, 14- and 16-membered macrolides (rn00522)

Orthologs
erythronolide mycarosyltransferase [EC:2.4.1.328] (K14367)
desvancosaminyl-vancomycin vancosaminetransferase [EC:2.4.1.322] (K16443)
